anthocyanidin 3-O-glucosyltransferase
EC 2.4.1.115
Class: Transferases > Glycosyltransferases > Hexosyltransferases
Systematic name: UDP-D-glucose:anthocyanidin 3-O-beta-D-glucosyltransferase
Also called: uridine diphosphoglucose-anthocyanidin 3-O-glucosyltransferase; UDP-glucose:anthocyanidin/flavonol 3-O-glucosyltransferase; UDP-glucose:cyanidin-3-O-glucosyltransferase; UDP-glucose:anthocyanidin 3-O-D-glucosyltransferase; 3-GT

Reaction
* UDP-D-glucose + an anthocyanidin = UDP + an anthocyanidin-3-O-beta-D-glucoside

Reactions in KEGG
* UDP-glucose + Anthocyanidin <=> UDP + Anthocyanidin 3-O-beta-D-glucoside (R03797)
* Pelargonidin + UDP-glucose <=> Pelargonidin 3-O-glucoside + UDP (R06534)
* Cyanidin + UDP-glucose <=> Cyanidin 3-O-glucoside + UDP (R06535)
* Delphinidin + UDP-glucose <=> Delphinidin 3-O-glucoside + UDP (R06536)

Substrates
* UDP-D-glucose; anthocyanidin

Products
* UDP; anthocyanidin-3-O-beta-D-glucoside

Pathways
* Anthocyanin biosynthesis (map00942)
* Metabolic pathways (map01100)
* Biosynthesis of secondary metabolites (map01110)

Comment
* The anthocyanidin compounds cyanidin, delphinidin, peonidin and to a lesser extent pelargonidin can act as substrates. The enzyme does not catalyse glucosylation of the 5-position of cyanidin and does not act on flavanols such as quercetin and kaempferol (cf. EC 2.4.1.91 flavonol 3-O-glucosyltransferase). In conjunction with EC 1.14.20.4, anthocyanidin oxygenase, it is involved in the conversion of leucoanthocyanidin into anthocyanidin 3-glucoside. It may act on the pseudobase precursor of the anthocyanidin rather than on the anthocyanidin itself [3].

Orthologs
* anthocyanidin 3-O-glucosyltransferase (BZ1, K12930)

History
* EC 2.4.1.115 created 1984 (EC 2.4.1.233 created 2004, incorporated 2005), modified 2005

References
* Kamsteeg J et al. Identification and properties of UDP-glucose: cyanidin-3-O-glucosyltransferase isolated from petals of the red campion (Silene dioica). Biochem Genet 16:1045-58 (1978) PMID:751640
* Ford CM et al. Cloning and characterization of Vitis vinifera UDP-glucose:flavonoid 3-O-glucosyltransferase, a homologue of the enzyme encoded by the maize Bronze-1 locus that may primarily serve to glucosylate anthocyanidins in vivo. J Biol Chem 273:9224-33 (1998) PMID:9535914
* Nakajima  J et al. Reaction mechanism from leucoanthocyanidin to anthocyanidin 3-glucoside, a key reaction for coloring in anthocyanin biosynthesis. J Biol Chem 276:25797-803 (2001) PMID:11316805
